Pathway figure: Tumor Microenvironment and Platinum Resistance in Ovarian Cancer
Paper: Cell-intrinsic and tumor microenvironmental determinants of platinum resistance in epithelial ovarian cancer. Wutao Chen, et al. Discov Oncol. 2026 Dec;17(NA). PMC13043863, F2
Text mining of the figure suggests these Homo sapiens genes: ANTXR1, DES, CXCL12, CXCL13, CXCL16, IL13RA1, YAP1

Caption: Tumor Microenvironment and Platinum Resistance in Ovarian Cancer. Graphical overview of the tumor microenvironment (TME) influencing platinum resistance in ovarian cancer. The stroma, predominantly composed of cancer-associated fibroblasts (CAFs), contributes to resistance through extracellular matrix (ECM) secretion, increased tumor stiffness, and cytokine release, involving pathways like FAK, β1 integrin-pMLC-YAP, Wnt, cGAS-STING, and YAP1. Subtypes of CAFs, such as CAF-S1 and inflammatory CAFs (iCAFs), play distinct roles in resistance mechanisms. Mesothelial cells (MCs), classified into subtypes like DES+ MCs, secrete soluble factors like osteopontin, interacting with cancer cells to enhance chemoresistance. Tumor endothelial cells (TECs) create an immunosuppressive niche, with tip TECs associated with platinum resistance. Adipocytes in omental tissues release free fatty acids, such as arachidonic acid, promoting resistance through the Akt pathway. Immune cells, including CD8+ T cells and tumor-associated macrophages (TAMs), exhibit complex interactions within the TME. CD8+ T cells release interferon-γ, affecting fibroblast-mediated resistance, while TAMs show plasticity between M1 and M2 subtypes, influenced by chemotherapy. [created with BioRender.com (https://biorender.com/)]
